MNXR148914: protopine 6-monooxygenase

Reaction: 6-hydroxyprotopine (MNXM2955) + an oxidized flavin (MNXM729100) + H2O (WATER) = protopine (MNXM3345) + a reduced flavin (MNXM728238) + O2 (MNXM735438)
Not balanced or not checked.
Compounds:
- 6-hydroxyprotopine (MNXM2955; chebi:17104), C20H19NO6, charge 0, SMILES CN1CC2=C(C=CC3=C2OCO3)CC(=O)C2=C(C=C3OCOC3=C2)CC1O
- an oxidized flavin (MNXM729100; chebi:60531), C12H8N4O2*, charge -1, SMILES [*]N1C2=CC(C)=C(C)C=C2N=C2C(=O)[N-]C(=O)N=C21
- H2O (WATER; mnx:WATER), H2O, charge 0, SMILES [H]O[H]
- protopine (MNXM3345; chebi:16415), C20H19NO5, charge 0, SMILES CN1CCC2=C(C=C3OCOC3=C2)C(=O)CC2=C(C1)C1=C(C=C2)OCO1
- a reduced flavin (MNXM728238; chebi:62787), C12H11N4O2*, charge 0, SMILES [*]N1C2=CC(C)=C(C)C=C2NC2=C1NC(=O)NC2=O
- O2 (MNXM735438; chebi:15379), O2, charge 0, SMILES O=O
EC numbers: 1.14.14.98 (protopine 6-monooxygenase)

The same reaction in each source database:
- MetaCyc 1.14.13.55-RXN: protopine + dioxygen + a reduced [NADPH-hemoprotein reductase] => 6-hydroxyprotopine + H2O + an oxidized [NADPH-hemoprotein reductase]
